Complex: Katanin complex, KATNAL2-KATNB1 variant
Organism: Homo sapiens
Complex Portal accession: CPX-6367
Assembly: Heterododecamer

Uses the energy of ATP hydrolysis to sever microtubules enabling reorganisation during mitosis, meiosis, and development. Localizes to spindle poles during mitosis and plays an important role in spindle organization.

Properties: Initially forrms a heterodimer with a poor propensity for oligomerization due to existing in a self-inhibited AAA ATPase conformation. Heterodimerization creates a binding site for ASPM (Q8IZT6) or patronin/CAMSAP (Q5T5Y3/Q08AD1/Q9P1Y5) which results in recruitment to the microtubule. Katanin heterodimers diffuse along microtubule lattices, bind ATP, and begin to assemble into right-handed open rings. Initially, the open right-handed spiral of ATP-bound protomers appear to thread the beta-tubulin C-terminal domain into its pore through the approximately 40A gap in the ring. On hydrolysis of the ATP bound to three adjacent protomers and release of nucleotide from one protomer, the right-handed spiral is suggested to close into a flat ring encircling the beta-tubulin tail. Hydrolysis of the ATPs associated with the remaining three protomers may then result in the flat hexameric ring transitioning to a left-handed spiral conformation with five ADP protomers and one nucleotide-free protomer. This may induce the removal of an alpha-beta-tubulin dimer from the microtubule lattice. The hexamers then appear to rapidly disassemble and are probably not processive enzymes.

Gene Ontology: cytoplasmic microtubule organization (GO:0031122); microtubule-severing ATPase activity (GO:0008568); katanin complex (GO:0008352); microtubule cytoskeleton (GO:0015630)

Components:
1. ATP (CHEBI:15422), 6 copies
2. KATNAL2 (Katanin p60 ATPase-containing subunit A-like 2, UniProt Q8IYT4), 6 copies
3. KATNB1 (Katanin p80 WD40 repeat-containing subunit B1, UniProt Q9BVA0), 6 copies

EC: 5.6.1.1
Evidence: biological system reconstruction evidence based on paralogy evidence used in manual assertion (ECO:0005546)
References: PMID 28783150, PMID 29752405, PMID 28436967